Automatic matches of the figure's words to Homo sapiens gene names (unchecked): TRAF2, 108348016, RELA, RELB

Caption: Model of TNFR2-mediated regulation of NFκB transcriptions factors in Tregs. In absence of appropriate exogenous stimuli, the classical NFκB pathway is not active (Left). Constitutively active cytosolic TRAF2-cIAP1/2 complexes K48-ubiquitinate NIK and cRel triggering so the proteasomal degradation of these proteins (Left). This not only dampens the activity of the NIK-dependent alternative NFκB pathway to low basal levels but also diminishes the amount of cRel-containing dimers, which can be activated via the classical NFκB pathway. Since p100 can inhibit cRel- and RelA-containing NFκB dimers, it might also reduce the responsibility of the classical NFκB pathway. TNFR2 activation by memTNF results in the recruitment of TRAF-cIAP1/2 complexes and activation of the IKK-dependent classical NFκB pathway (Right). The depletion of the cytosolic TRAF2-cIAP1/2 complexes associated herewith leads to reduced degradation of NIK and cRel, thus (i) to enhanced alternative NFκB signaling and (ii) more cRel-containing NFκB dimers that can respond to the classical NFκB pathway (Right). The model is based on what is known about the specific functions of NFκBs in Tregs and the mechanisms of TNFR2 signaling in general.
Paper: Targeting Regulatory T Cells by Addressing Tumor Necrosis Factor and Its Receptors in Allogeneic Hematopoietic Cell Transplantation and Cancer. Harald Wajant, et al. Front Immunol. 2019;10:2040. PMC6724557, F3
Pathway figure: Model of TNFR2-mediated regulation of NFKB transcriptions factors in Tregs
